Regulon: SCO2213 regulon
Species: Streptomyces coelicolor A3(2)
Database: Abasy Atlas

Activated targets (3):
- SCO2210, glutamine synthetase: weak evidence
- glnA (SCO2198), glutamine synthetase I: weak evidence
- SCO5583, ammonium transporter: weak evidence

Targets with no stated sign (2):
- SCO5584, nitrogen regulatory protein P-II: weak evidence
- glnD (SCO5585), PII uridylyl-transferase: weak evidence
